Blood coagulation enabled by f5 and f8 Drer
Organism: Danio rerio
Type: Gene Ontology causal activity model
Gene products: f5, f8

Activities:
1. activity of f5 [mutant phenotype: PMID 38874909]
   is causally upstream of or within blood coagulation [mutant phenotype: PMID 38874909]

2. activity of f8 [mutant phenotype: PMID 38874909]
   is causally upstream of or within blood coagulation [mutant phenotype: PMID 38874909]
Other statements:
- blood coagulation
- f5
- f8
- molecular_function